A KEGG ortholog group

This ortholog is vacuolar transporter chaperone complex subunit 2/3.
KEGG ortholog K27691
Symbol: VTC2_3

Genes in model organisms
  Saccharomyces cerevisiae (budding yeast): VTC2, VTC3
